MNXR156883: core lipidA exchange

Reaction: 2 3 2'3' Tetrakis beta hydroxymyristoyl D glucosaminyl 1 6 beta D glucosamine 1 4' bisphosphate (MNXM1093291) [side 1] = 2 3 2'3' Tetrakis beta hydroxymyristoyl D glucosaminyl 1 6 beta D glucosamine 1 4' bisphosphate (MNXM1093291) [side 2]
Mass and charge balanced. Transport between compartments.
Compounds:
- 2 3 2'3' Tetrakis beta hydroxymyristoyl D glucosaminyl 1 6 beta D glucosamine 1 4' bisphosphate (MNXM1093291; biggM:lipidA_core)

The same reaction in each source database:
- BiGG EX_lipidA_core_e (core lipidA exchange): 2 3 2'3' Tetrakis beta hydroxymyristoyl  D glucosaminyl 1 6 beta D glucosamine 1 4' bisphosphate C68H126N2O23P2 [model boundary] = 2 3 2'3' Tetrakis beta hydroxymyristoyl  D glucosaminyl 1 6 beta D glucosamine 1 4' bisphosphate C68H126N2O23P2 [extracellular]
